Pathway figure: Wiring diagram describing the multiple interactions downstream of FGFR that lead to activation of the Ras/MAPK and PI 3-kinase/Akt signaling pathways
Paper: The Docking Protein Gab1 Is an Essential Component of an Indirect Mechanism for Fibroblast Growth Factor Stimulation of the Phosphatidylinositol 3-Kinase/Akt Antiapoptotic Pathway. Betty Lamothe, et al. Mol Cell Biol. 2004 Jul;24(13):5657-5666. PMC480891, F7

Caption: A wiring diagram describing the multiple interactions downstream of FGFR that lead to activation of the Ras/MAPK and PI 3-kinase/Akt signaling pathways. The adaptor protein Grb2 is recruited by FRS2α directly and indirectly by means of Shp2 molecules in complex with FRS2α. Recruitment of Grb2 by tyrosine-phosphorylated Shc provides an alternative FRS2α-independent mechanism for MAPK activation. FGF stimulation of coordinated assembly of a ternary Gab1/Grb2/FRS2α complex results in tyrosine phosphorylation of Gab1, followed by recruitment and activation of PI 3-kinase (PI-3K). Phosphatidylinositol-3,4,5-triphosphate (PIP3), the reaction product of PI 3-kinase, is responsible for activation of phosphoinositide-dependent kinase (PDK) and the antiapoptotic protein kinase Akt. In addition, the binding of the PH domain of Gab1 to PIP3 results in a feedback loop for recruitment of Gab1-bound signaling proteins. MAPKK, MAPK kinase.
